Ankrd2: innate immunity interactions
Curated in InnateDB. Organism: Mus musculus.

- Ankrd1 interacts with Ankrd2 (physical association; Ankrd2 dna). anti bait coimmunoprecipitation, skeletal muscle myoblast, myoblast, PMID 26102030